Car-3-ene (cpd06730) in ModelSEED biochemistry

formula C10H16, charge 0, mass 136.0; SMILES CC1=CC[C@H]2[C@@H](C1)C2(C)C; InChIKey BQOFWKZOCNGFEC-DTWKUNHWSA-N

Synonyms: (-)-3-Carene; (-)-3-carene; (-)-Delta(3)-carene; (-)-alpha-carene; (-)-car-3-ene; (-)-delta-3-carene; (1R,6S)-3,7,7-trimethylbicyclo[4.1.0]hept-3-ene

KEGG C09839; MetaCyc CPD-8765; ChEBI 3381

Formed in:
- Geranyldiphosphate => PPi + Car-3-ene (rxn12057, EC 4.2.3.-)
Consumed in:
- Car-3-ene => Geranyldiphosphate (rxn11905)